PGA3: pathway-derived functional interactions
Reactome functional interaction network. Organism: Homo sapiens.

- PGA3 acts on [catalysis] SFTPB, SFTPC.